Chlorpromazine tannate (JAN)
KEGG drug D09819

Efficacy
Antipsychotic

Targets
HTR2
HRH1
ADRA2
DRD2
CHRM

Pathways of the targets
Neuroactive ligand-receptor interaction (hsa04080)
Cholinergic synapse (hsa04725)
Serotonergic synapse (hsa04726)
Dopaminergic synapse (hsa04728)

Metabolism
Enzyme: CYP2D6

Interactions
CYP inhibition: CYP2D6

Class
Cardiovascular agent
DG01466  Adrenergic receptor antagonist
DG01465  alpha-Adrenergic receptor antagonist
DG01460  alpha2-Adrenergic receptor antagonist
Neuropsychiatric agent
DG01478  Dopamine antagonist
DG01474  Dopamine D2-receptor antagonist
DG01491  Muscarinic cholinergic receptor antagonist
DG03200  Antipsychotic agent
DG01905  Phenothiazine antipsychotics
Anti-allergic agent
DG01557  Histamine receptor antagonist
DG01482  Histamine receptor H1 antagonist
Metabolizing enzyme substrate
DG01644  CYP2D6 substrate
Metabolizing enzyme inhibitor
DG01645  CYP2D6 inhibitor

Classification
Anatomical Therapeutic Chemical (ATC) classification > N NERVOUS SYSTEM > N05 PSYCHOLEPTICS > N05A ANTIPSYCHOTICS > N05AA Phenothiazines with aliphatic side-chain > N05AA01 Chlorpromazine
Drug groups > Cardiovascular agent > DG01466  Adrenergic receptor antagonist > DG01465  alpha-Adrenergic receptor antagonist > DG01460  alpha2-Adrenergic receptor antagonist > DG00867  Chlorpromazine
Drug groups > Neuropsychiatric agent > DG01478  Dopamine antagonist > DG01474  Dopamine D2-receptor antagonist > DG00867  Chlorpromazine
Drug groups > Neuropsychiatric agent > DG01491  Muscarinic cholinergic receptor antagonist > DG00867  Chlorpromazine
Drug groups > Neuropsychiatric agent > DG03200  Antipsychotic agent > DG01905  Phenothiazine antipsychotics > DG00867  Chlorpromazine
Drug groups > Anti-allergic agent > DG01557  Histamine receptor antagonist > DG01482  Histamine receptor H1 antagonist > DG00867  Chlorpromazine
Drug groups > Metabolizing enzyme substrate > DG01644  CYP2D6 substrate > DG00867  Chlorpromazine
Drug groups > Metabolizing enzyme inhibitor > DG01645  CYP2D6 inhibitor > DG00867  Chlorpromazine
Target-based classification of drugs > G Protein-coupled receptors > Rhodopsin family > Acetylcholine (muscarinic) > CHRM
Target-based classification of drugs > G Protein-coupled receptors > Rhodopsin family > Adrenaline > ADRA2
Target-based classification of drugs > G Protein-coupled receptors > Rhodopsin family > Dopamine > DRD2
Target-based classification of drugs > G Protein-coupled receptors > Rhodopsin family > Histamine > HRH1
Target-based classification of drugs > G Protein-coupled receptors > Rhodopsin family > Serotonin > HTR2
Drug metabolizing enzymes and transporters [br08309.html] > Drug metabolizing enzymes

Comment
Phenothiazine derivative
ATC code: N05AA01
Chemical structure group: DG00867
Product (DG00867): D00789<JP/US> D04034<JP>

Cross-references
PubChem: 124490559
